MNXR153979: 3-Hydroxydodecanoyl-ACP NADP oxidoreductase

Reaction: 3-Hydroxyveganoyl-ACP + NADP(+) = 3-Oxo-veganoyl-ACP + NADPH
Not balanced or not checked.
Compounds:
- 3-Hydroxyveganoyl-ACP (MNXM1091849; biggM:3hvegACP)
- NADP(+) (MNXM5; chebi:58349), C21H25N7O17P3, charge -3, SMILES NC(=O)C1=CC=C[N+]([C@@H]2O[C@H](COP(=O)([O-])OP(=O)([O-])OC[C@H]3O[C@@H](N4C=NC5=C4N=CN=C5N)[C@H](OP(=O)([O-])[O-])[C@@H]3O)[C@@H](O)[C@H]2O)=C1
- 3-Oxo-veganoyl-ACP (MNXM1091920; biggM:3ovegACP)
- NADPH (MNXM738702; chebi:57783), C21H26N7O17P3, charge -4, SMILES NC(=O)C1=CN([C@@H]2O[C@H](COP(=O)([O-])OP(=O)([O-])OC[C@H]3O[C@@H](N4C=NC5=C4N=CN=C5N)[C@H](OP(=O)([O-])[O-])[C@@H]3O)[C@@H](O)[C@H]2O)C=CC1

The same reaction in each source database:
- BiGG 3OAR200 (3-Hydroxydodecanoyl-ACP NADP oxidoreductase): Nicotinamide adenine dinucleotide phosphate + 3-Hydroxyveganoyl-ACP = H+ + Nicotinamide adenine dinucleotide phosphate - reduced + 3-Oxo-veganoyl-ACP
